Module: Cytochrome aa3-600 menaquinol oxidase
KEGG module M00416
Class: Pathway modules > Energy metabolism > ATP synthesis

[Required orthologs, block by block]
Step 1: complex of cytochrome aa3-600 menaquinol oxidase subunit I (qoxB, K02827) + cytochrome aa3-600 menaquinol oxidase subunit II (qoxA, K02826) + cytochrome aa3-600 menaquinol oxidase subunit III (qoxC, K02828) + cytochrome aa3-600 menaquinol oxidase subunit IV (qoxD, K02829)

[Logical definition]
K02827+K02826+K02828+K02829

[Compounds]
  Menaquinol (C05819)
  Oxygen (C00007)
  Menaquinone (C00828)
  H2O (C00001)

[Organisms with the complete set]
  590 genomes: Bacteria 581, Other 9
  Including Bacillus subtilis subsp. subtilis 168

[Pathways]
  Oxidative phosphorylation (map00190)
  Metabolic pathways (map01100)
